Platelet-mediated interactions with vascular and circulating cells
Homo sapiens pathway, WikiPathways WP4462
Classified as: endothelial cell; thrombosis; professional antigen presenting cell; dendritic cell; neutrophil; eosinophil; leukocyte; monocyte; platelet; T cell; natural killer cell; hemostasis pathway; B cell

This pathway describes platelet-mediated interactions with vascular or circulating cells. It is adapted from figure 2 in Koupenova et al, in collaboration with Dr. Milka Koupenova. 

Platelets interact with endothelial and immune cells in the circulation, and control the response to microbes, inflammatory stimuli, and vessel damage. 
Through their TLRs or inflammatory signals, platelets can change their surface expression and release their granule content and in that way interact with different immune cells.
Platelets form heterotypic aggregates with other immune cells and initiate innate immune responses in the presence of TLR agonists and viruses (encephalomyocarditis virus, coxsackievirus B, dengue, flu and HIV). 
Platelets can also interact with dendritic cells through P-selectin, and activate them to become antigen-presenting through their CD154. 
Platelets engage the adaptive immune response by releasing their granule content which leads to IgG production and control of T-cell function. 
Similarly, platelets are able to activate the endothelium, make it more permeable, and mediate leukocyte trafficking to the inflamed endothelium. 

Description is adapted from Koupenova et al.

Steps of the pathway (the order is not curated; it follows the arrows of the diagram):
1. Inflammatory signals Infection -> (TLR2, TLR4) (dashed line)
2. PSGL1 (SELPLG) <-> cell (also taking part, side not shown in the drawing: Formation of heterotypic aggregates (HAGs))
3. cell -> (PF4, Serotonin, CCL5, TGFB1, TGFB2, TGFB3)
4. cell + Dengue, flu, CMV -> IL1B (promoted by TLR4)
5. IL1B -> Increased endothelial permeability
6. PSGL1 (SELPLG) <-> P-selectin (SELP) (also taking part, side not shown in the drawing: Formation of heterotypic aggregates (HAGs))
7. cell -> (IL1B, CCL2)
8. (IL1B, CCL2) -> Recruitment of leukocytes
9. cell => DCs become antigen presenting cells
10. CD40LG <-> CD40
11. PSGL1 (SELPLG) <-> P-selectin (SELP)
12. CD40 drives transcription or translation of (SELE, VCAM1, ICAM1)
13. CD40 <-> CD40-L (CD40LG)
14. (SELE, VCAM1, ICAM1) -> Recruitment of leukocytes

Also drawn, without a connecting line: TLR7

Gene products (17): SELE, SELP, TLR2, IL1B, CD40, TLR4, TLR7, VCAM1, ICAM1, PF4, CCL5, TGFB1, CD40LG, SELPLG, CCL2, TGFB2, TGFB3

Small molecules: Serotonin

Diagram labels: Neutrophil; Eosinophil; Monocyte; Dendritic cell; Endothelial cell; Platelet; NK cell; T cell; Granule content release; B cell
References:
- Koupenova M et al. (2018) Circulating Platelets as Mediators of Immunity, Inflammation, and Thrombosis. Circ Res. PMID 29348254